Regulator: RBPJ (recombination signal binding protein for immunoglobulin kappa J region)
Species: Homo sapiens
Database: CollecTRI2
Regulator class: DNA-binding transcription factor
Content: signed links from curated resources and from text mining of abstracts (ExTRI2); counts in brackets are statements of an increase or a decrease

Activated targets (165):
- ASCL2: ExTRI2; PMID 31165749
- MT1A: TFactS; PMID 15979417
- IL7R (interleukin 7 receptor): ExTRI2 (2 up, 0 down); PMID 2715085, 25429074
- PTP4A2: ExTRI2; PMID 28009085
- IL17A: CytReg; PMID 19494260
- RLIM (ring finger protein, LIM domain interacting): ExTRI2; PMID 11013082
- FGF6: TFactS; PMID 15979417
- GATA2: ExTRI2, TFactS (3 up, 0 down); PMID 15689374, 11719365, 33569384, 23267012
- REL: TFactS; PMID 11591772
- BCL2: ExTRI2, TFactS; PMID 9881968, 25589461, 26202358
- HES5: ExTRI2, TFactS (4 up, 0 down); PMID 10205173, 10520600, 14500836, 10330372, 16525728, 27160681, 25907274
- EFNB3: GOA; PMID 17336907
- TNF: ExTRI2, GOA (3 up, 0 down); PMID 37063432, 27339903
- LFNG: ExTRI2; PMID 16342160, 10330372, 12110168
- NUP155: TFactS; PMID 15979417
- EFNB2: ExTRI2, GOA (2 up, 0 down); PMID 17336907
- GLI1: ExTRI2; PMID 26655998
- CP: ExTRI2 (3 up, 2 down); PMID 9499037, 25540367, 10933728, 9628332, 8627690, 9343213, 16051810
- DUSP1: ExTRI2, GEREDB; PMID 17158101
- DAB1: ExTRI2; PMID 32415085
- BNIP3: TFactS; PMID 15979417
- IL23R: ExTRI2 (3 up, 0 down); PMID 27346359
- TNFRSF11B: TFactS; PMID 12411305
- SPACA6 (sperm acrosome associated 6): ExTRI2; PMID 26759236
- ADAM19: TFactS; PMID 10933396
- CXCL12 (C-X-C motif chemokine ligand 12): ExTRI2; PMID 21173222
- TNP2: ExTRI2; PMID 7988559
- RELB: TFactS; PMID 11591772
- PROM1: ExTRI2; PMID 27489358
- LIPG: ExTRI2; PMID 29353241
- HOXD1: TFactS; PMID 11511348
- GIT1: ExTRI2 (2 up, 0 down); PMID 10792824
- MSX2: ExTRI2, NTNU Curated (7 up, 1 down); PMID 19407244, 21471203
- MESP1: ExTRI2; PMID 10330372
- NOX4: ExTRI2; PMID 30431086
- FJX1: TFactS; PMID 16145673
- DLL4: ExTRI2, TFactS, GOA, NTNU Curated (6 up, 0 down); PMID 12814948, 23818617, 21212269, 30607695, 27926858, 34796471
- NOS2: ExTRI2; PMID 31182110
- PROX1: ExTRI2; PMID 22354878
- ESR1 (estrogen receptor 1): GEREDB; PMID 9043084
- NFKB2: TFactS, SIGNOR (1 up, 3 down); PMID 9528780, 11115605
- BCL2A1: ExTRI2 (2 up, 0 down); PMID 16873269, 20028813
- OSBPL5: ExTRI2; PMID 36366750
- MARK3: TFactS; PMID 15979417
- MMP2: ExTRI2; PMID 26655998
- CDKN1A (cyclin dependent kinase inhibitor 1A): ExTRI2, TFactS, SIGNOR (7 up, 2 down); PMID 11306509, 14670925, 11432830, 15866158, 25589461, 27343556, 26202358, 30683654
- C5: ExTRI2; PMID 15689374
- CTNNB1: ExTRI2; PMID 22711842, 20017954
- TCF7: ExTRI2, TFactS; PMID 15356142, 36126774
- SRF: ExTRI2; PMID 24904090
- DTX1: ExTRI2, TFactS (2 up, 1 down); PMID 10933396, 9881968, 15356142, 17591855, 21520243
- JAG1: ExTRI2 (8 up, 1 down); PMID 37756541, 20870935, 20953350, 35410206, 10330372, 25100656, 22147907
- FABP7: ExTRI2, TFactS (2 up, 0 down); PMID 15879553
- CMPK1 (cytidine/uridine monophosphate kinase 1): ExTRI2; PMID 27057278
- WNT10B: TFactS; PMID 15979417
- RUNX1: ExTRI2 (3 up, 0 down); PMID 28299664, 16888092, 26883634
- RUNX3: ExTRI2 (2 up, 0 down); PMID 28299664, 26883634
- PTCRA: TFactS; PMID 11825871
- TGFB1: ExTRI2 (3 up, 1 down); PMID 34655278, 29644573, 33963183
- ALPP: ExTRI2; PMID 21471203
- ATM: TFactS; PMID 15979417
- AHSP: TFactS; PMID 15979417
- DLL1: GOA
- NFKB1 (nuclear factor kappa B subunit 1): ExTRI2, HTRI, TRRUST, TFactS, DoRothEA_A (4 up, 0 down); PMID 14570916, 11591772
- SLC2A1: ExTRI2 (2 up, 0 down); PMID 30213224, 25501905
- IL1B: ExTRI2; PMID 37063432
- MMP9: ExTRI2, GEREDB (2 up, 0 down); PMID 20147635, 19290049
- TBX21: TFactS; PMID 15991363
- FOXP3: ExTRI2, NTNU Curated (2 up, 0 down); PMID 18777163, 24478388
- BMP10: ExTRI2, GOA, GEREDB (3 up, 0 down); PMID 17336907
- TBX6: ExTRI2, TFactS (2 up, 0 down); PMID 15864811
- S100A4: ExTRI2; PMID 25786100
- IL4: ExTRI2 (2 up, 0 down); PMID 15137944, 16782026, 25821223
- OLFM4: ExTRI2; PMID 22190634
- HES7 (hes family bHLH transcription factor 7): ExTRI2, TFactS (3 up, 0 down); PMID 11260262, 29895619, 16525728, 17611704
- PTGS2: ExTRI2, NTNU Curated (4 up, 0 down); PMID 21976141, 21156799, 19491270, 19290049
- S100A10: TFactS; PMID 15979417
- TNC: ExTRI2, NTNU Curated (4 up, 0 down); PMID 19147558
- FOXF2: ExTRI2; PMID 35994645
- AKR1B10: ExTRI2; PMID 24904090
- ABCC1: ExTRI2, NTNU Curated; PMID 22143792
- MIR125A: ExTRI2; PMID 26759236, 30862190
- IL9: ExTRI2, CytReg, NTNU Curated (3 up, 0 down); PMID 22503540
- CCND1: ExTRI2 (3 up, 1 down); PMID 24850908, 11486031, 18838555, 26202358
- TNFSF10: GOA
- LBX1: ExTRI2; PMID 33816238
- VEGFA: ExTRI2; PMID 27339903
- SKP2: ExTRI2, TFactS; PMID 15998794, 25589461
- GATA3: ExTRI2, TFactS; PMID 15356142, 17658279, 26808502, 15137944
- HBEGF: ExTRI2; PMID 27056911
- NRARP: ExTRI2, TFactS; PMID 15325262, 11783997
- ERBB2: ExTRI2, TFactS (3 up, 0 down); PMID 9162037
- GAMT: TFactS; PMID 15979417
- ANGPT1: ExTRI2; PMID 18448572
- IFNG: ExTRI2; PMID 23138187
- SQSTM1: ExTRI2; PMID 30653445
- IRF4: ExTRI2; PMID 30021904
- HEY2: ExTRI2, TFactS, GOA, DoRothEA_A (8 up, 1 down); PMID 12814948, 11486045, 11486044, 11971902, 11095750, 11741889, 17685488, 18545664 and 4 more
- PDLIM7: ExTRI2; PMID 7988559
- UCHL1: ExTRI2; PMID 24314660
- CCR7: ExTRI2 (3 up, 0 down); PMID 15994772, 20420708
- CDH2: ExTRI2, TFactS; PMID 16618740, 21397841
- ATP8A2: ExTRI2; PMID 31071093
- NR1H3 (nuclear receptor subfamily 1 group H member 3): ExTRI2; PMID 31587991
- LINC01152: ExTRI2; PMID 33483471
- ALDH1A2: ExTRI2; PMID 28779023
- MYH11: ExTRI2, TFactS (2 up, 1 down); PMID 15987768, 24904090, 16867989
- IL22: ExTRI2; PMID 24586644
- MDM4: ExTRI2; PMID 32328189
- NEUROG1: ExTRI2, TFactS (2 up, 0 down); PMID 9133387, 21653840, 32780108
- MT2A: TFactS; PMID 15979417
- NKX2-5: ExTRI2; PMID 18832173
- SMO: ExTRI2 (5 up, 0 down); PMID 27466498, 26655998
- PTK2: ExTRI2; PMID 27191259, 31023264
- CNN1: ExTRI2; PMID 24904090
- FLT4: ExTRI2; PMID 17948123
- IL33: ExTRI2; PMID 22809957
- ALPL: ExTRI2; PMID 32535942, 28673966
- SRC: TFactS; PMID 15979417
- NOTCH1: ExTRI2, GOA (5 up, 1 down); PMID 12853432, 18343569, 20740684, 21558417, 9826771, 9111040, 8749394
- MESP2: ExTRI2 (2 up, 0 down); PMID 10330372, 21098559
- PROP1: ExTRI2; PMID 26640231
- DSTN: ExTRI2; PMID 34559579
- ETV6: ExTRI2; PMID 35787922
- HNF1B (HNF1 homeobox B): ExTRI2, TFactS (2 up, 0 down); PMID 15226394, 21898486
- CDK2 (cyclin dependent kinase 2): ExTRI2; PMID 25589461, 26202358
- HEY1 (hes related family bHLH transcription factor with YRPW motif 1): ExTRI2, TFactS, GOA, DoRothEA_A (9 up, 3 down); PMID 12814948, 14739937, 11486045, 10964718, 11486044, 11971902, 11741889, 22457635 and 6 more
- RRBP1: ExTRI2 (3 up, 0 down); PMID 11404076, 12548545, 15254753
- KIT: ExTRI2; PMID 28009085
- MVP: ExTRI2; PMID 30336197
- GFAP: ExTRI2; PMID 12205678
- TNP1: ExTRI2, NTNU Curated (2 up, 0 down); PMID 7957063, 9442401
- ZEB1: ExTRI2; PMID 28571041
- HEYL: ExTRI2 (4 up, 1 down); PMID 22457635, 26443551, 16525728, 19407245, 29575203, 10964718
- HLA-DQB2: ExTRI2; PMID 26876172
- TEK: ExTRI2 (2 up, 0 down); PMID 17395855, 18448572
- TNFSF4: ExTRI2; PMID 28493549
- TIE1: ExTRI2; PMID 17395855
- CIITA: ExTRI2; PMID 37957143
- NFATC4: ExTRI2; PMID 24904090
- NOTCH3: ExTRI2, GOA; PMID 23117660
- EFNA2: GEREDB; PMID 12954716
- SPI1 (Spi-1 proto-oncogene): ExTRI2, TFactS (2 up, 1 down); PMID 12759431, 18196925, 29032174
- MIR145: ExTRI2; PMID 24904090
- RCVRN (recoverin): TFactS; PMID 15979417
- RLF: TFactS; PMID 15979417
- HES1: ExTRI2, TFactS, GOA, SIGNOR, Pavlidis2021, DoRothEA_A (24 up, 2 down); PMID 10933396, 12814948, 7566092, 10066785, 10205173, 9819428, 11120788, 10520600 and 35 more
- CRIP1: ExTRI2; PMID 24904090
- FCRL5: ExTRI2 (2 up, 0 down); PMID 16439682
- PDGFRB: ExTRI2; PMID 36147294
- HBB (hemoglobin subunit beta): ExTRI2, TFactS (3 up, 0 down); PMID 15979417, 17637499, 18196925
- NRG1: ExTRI2, GOA, GEREDB (5 up, 0 down); PMID 17336907, 36707514
- CERS1: ExTRI2; PMID 21372128, 24290140, 16095948, 28487372
- CR2: ExTRI2, TRRUST, TFactS, DoRothEA_A (6 up, 0 down); PMID 19487031, 10644343, 15994772, 15795251, 17513763
- TCL1A: ExTRI2; PMID 19776126
- CTSK: ExTRI2; PMID 35865541
- PDX1: ExTRI2, GEREDB (3 up, 0 down); PMID 17803961, 17849436
- REN: ExTRI2, TFactS; PMID 15792957
- ACOX1: ExTRI2; PMID 1360372
- CASP3: TFactS; PMID 15068794
- ARG1: ExTRI2; PMID 26874522
- RELA: TFactS; PMID 11591772
- SOX2: ExTRI2, NTNU Curated (3 up, 0 down); PMID 20943920, 32833597, 28923841
- NPHS1: ExTRI2; PMID 22052054
- FCER2: ExTRI2, TFactS, Pavlidis2021, DoRothEA_A (8 up, 0 down); PMID 11986231, 17513763, 8057421, 8016657, 15795251, 23583387

Repressed targets (115):
- ACTA2 (actin alpha 2, smooth muscle): ExTRI2, TFactS (1 up, 1 down); PMID 15987768, 16741155, 15634680, 24904090
- ADAM12 (ADAM metallopeptidase domain 12): ExTRI2; PMID 24850908
- ADAM28 (ADAM metallopeptidase domain 28): ExTRI2; PMID 26751214
- ADAMDEC1 (ADAM like decysin 1): ExTRI2; PMID 26751214
- ARGLU1 (arginine and glutamate rich 1): ExTRI2; PMID 21518914
- ASCL1 (achaete-scute family bHLH transcription factor 1): ExTRI2, TFactS, Pavlidis2021 (4 up, 2 down); PMID 9102301, 9133387, 11306509, 22718343, 28580186, 17766653
- ATCAY (ATCAY kinesin light chain interacting caytaxin): ExTRI2 (1 up, 1 down); PMID 16682003
- ATOH7 (atonal bHLH transcription factor 7): ExTRI2 (0 up, 3 down); PMID 29977079, 25100656
- ATP5PD (ATP synthase peripheral stalk subunit d): TFactS; PMID 15979417
- CD4 (CD4 molecule): ExTRI2; PMID 18287091
- CD80 (CD80 molecule): ExTRI2 (1 up, 1 down); PMID 26503951, 23735298, 20420708
- CD86 (CD86 molecule): ExTRI2 (1 up, 2 down); PMID 35865541, 20420708, 23735298
- CD8A (CD8 subunit alpha): TFactS; PMID 9881968
- CDC42 (cell division cycle 42): ExTRI2; PMID 37051908
- CDH5 (cadherin 5): GOA; PMID 14701881
- CDKN1B (cyclin dependent kinase inhibitor 1B): ExTRI2, TFactS (1 up, 1 down); PMID 11306509, 21282114, 21420948
- CDKN1C (cyclin dependent kinase inhibitor 1C): ExTRI2 (0 up, 2 down); PMID 33569384, 21282114
- CDKN2A (cyclin dependent kinase inhibitor 2A): ExTRI2 (0 up, 3 down); PMID 24344258, 19776126
- CEBPA (CCAAT enhancer binding protein alpha): TFactS; PMID 15226394
- CEBPZ (CCAAT enhancer binding protein zeta): GEREDB; PMID 12954716
- CHST12 (carbohydrate sulfotransferase 12): TFactS; PMID 15979417
- CLCN1 (chloride voltage-gated channel 1): TFactS; PMID 15979417
- COBLL1 (cordon-bleu WH2 repeat protein like 1): ExTRI2; PMID 26751214
- COL1A1 (collagen type I alpha 1 chain): ExTRI2; PMID 26285013
- CORO1A (coronin 1A): ExTRI2; PMID 21282114
- CSF1 (colony stimulating factor 1): TFactS; PMID 12411305
- CXCR4 (C-X-C motif chemokine receptor 4): ExTRI2 (1 up, 1 down); PMID 19859544, 19357083, 23474530, 28729299
- CYP26B1 (cytochrome P450 family 26 subfamily B member 1): ExTRI2; PMID 25406395
- DDX6 (DEAD-box helicase 6): TFactS; PMID 15979417
- DIO2 (iodothyronine deiodinase 2): TFactS; PMID 15979417
- DLK1 (delta like non-canonical Notch ligand 1): TFactS; PMID 18375046
- DLX4 (distal-less homeobox 4): TFactS; PMID 15979417
- EIF6 (eukaryotic translation initiation factor 6): ExTRI2 (1 up, 1 down); PMID 30078681
- EMCN (endomucin): ExTRI2; PMID 32048161
- EOMES (eomesodermin): ExTRI2; PMID 26243725
- EPHA3 (EPH receptor A3): GEREDB; PMID 12954716
- EPHB4 (EPH receptor B4): GOA; PMID 17336907
- EZH2 (enhancer of zeste 2 polycomb repressive complex 2 subunit): ExTRI2; PMID 37614965
- FES (FES proto-oncogene, tyrosine kinase): TFactS; PMID 15979417
- FGF1 (fibroblast growth factor 1): ExTRI2; PMID 21302306
- FGFR1 (fibroblast growth factor receptor 1): ExTRI2; PMID 7588063
- FLT3 (fms related receptor tyrosine kinase 3): ExTRI2; PMID 25234168
- FOS (Fos proto-oncogene, AP-1 transcription factor subunit): ExTRI2; PMID 25329696
- FOXO3 (forkhead box O3): ExTRI2; PMID 27183593, 33816238
- GDNF (glial cell derived neurotrophic factor): ExTRI2; PMID 25406395
- GHRH (growth hormone releasing hormone): ExTRI2; PMID 23884446
- GLUL (glutamate-ammonia ligase): TFactS; PMID 15979417
- HERPUD1 (homocysteine inducible ER protein with ubiquitin like domain 1): ExTRI2; PMID 12615665
- HLA-C (major histocompatibility complex, class I, C): ExTRI2 (0 up, 2 down); PMID 25324571
- HMX2 (H6 family homeobox 2): TFactS; PMID 15979417
- HNF1A (HNF1 homeobox A): TFactS; PMID 15226394
- HNF4A (hepatocyte nuclear factor 4 alpha): TFactS; PMID 15226394
- IGHM (immunoglobulin heavy constant mu): TFactS; PMID 10644343
- IL10 (interleukin 10): ExTRI2, TFactS (1 up, 1 down); PMID 15688350, 27346359
- IL12B (interleukin 12B): ExTRI2; PMID 35865541
- IL6 (interleukin 6): ExTRI2, TRRUST, CytReg (11 up, 8 down); PMID 10329846, 9516466, 9199307, 10373597, 8972179, 12200447, 11886848, 21983868 and 5 more
- ITGA1 (integrin subunit alpha 1): ExTRI2; PMID 24850908
- KAT2B (lysine acetyltransferase 2B): ExTRI2; PMID 28877478
- KDM6B (lysine demethylase 6B): ExTRI2 (0 up, 2 down); PMID 29757189
- LHX3 (LIM homeobox 3): TFactS; PMID 15979417
- LMAN2L (lectin, mannose binding 2 like): TFactS; PMID 15979417
- LMO2 (LIM domain only 2): ExTRI2; PMID 21520243
- MAML1 (mastermind like transcriptional coactivator 1): ExTRI2; PMID 27183593
- MCM2 (minichromosome maintenance complex component 2): TFactS; PMID 15976316
- MCM6 (minichromosome maintenance complex component 6): TFactS; PMID 15976316
- MIR182 (microRNA 182): ExTRI2 (0 up, 2 down); PMID 31908034
- MKI67 (marker of proliferation Ki-67): ExTRI2; PMID 29885287
- MYC (MYC proto-oncogene, bHLH transcription factor): ExTRI2, TFactS, NTNU Curated (1 up, 2 down); PMID 10644343, 16847353, 18490439, 33034023, 27472461, 12502816, 16751266, 27849611 and 2 more
- MYOD1 (myogenic differentiation 1): ExTRI2, TFactS, GEREDB (0 up, 3 down); PMID 10066785, 12050162, 10079231
- NANOG (Nanog homeobox): ExTRI2; PMID 31031137
- NCOR2 (nuclear receptor corepressor 2): ExTRI2, GEREDB; PMID 11509665, 30157580
- NES (nestin): TFactS; PMID 15979417, 17217625
- NEUROD1 (neuronal differentiation 1): ExTRI2; PMID 21510873
- NEUROG2 (neurogenin 2): ExTRI2 (0 up, 2 down); PMID 25100656
- NEUROG3 (neurogenin 3): ExTRI2, TFactS (0 up, 2 down); PMID 14641329, 19501159
- NFATC1 (nuclear factor of activated T cells 1): ExTRI2, NTNU Curated (0 up, 4 down); PMID 22457635, 25329696
- NFKBIA (NFKB inhibitor alpha): ExTRI2, TFactS, NTNU Curated (2 up, 6 down); PMID 12700242, 16763620
- NPY (neuropeptide Y): ExTRI2; PMID 34314836, 23884446
- NR1H2 (nuclear receptor subfamily 1 group H member 2): TFactS; PMID 15979417
- OLIG2 (oligodendrocyte transcription factor 2): ExTRI2 (0 up, 2 down); PMID 19501584, 29885287
- PGR (progesterone receptor): ExTRI2; PMID 30213224
- PHOX2A (paired like homeobox 2A): ExTRI2; PMID 22718343
- PHOX2B (paired like homeobox 2B): ExTRI2; PMID 22718343
- PLCG2 (phospholipase C gamma 2): ExTRI2 (0 up, 2 down); PMID 25329696
- POMC (proopiomelanocortin): ExTRI2; PMID 23884446
- PRDM1 (PR/SET domain 1): ExTRI2 (0 up, 2 down); PMID 25329696, 27435916
- PRL (prolactin): ExTRI2; PMID 30213224, 34460816
- PSEN1 (presenilin 1): TFactS; PMID 12960155
- PTEN (phosphatase and tensin homolog): ExTRI2, HTRI, TRRUST, DoRothEA_A (1 up, 3 down); PMID 17245125, 19479935, 16096376, 34006834
- PTMA (prothymosin alpha): TFactS; PMID 15979417
- RBFOX2 (RNA binding fox-1 homolog 2): ExTRI2 (1 up, 2 down); PMID 15731241, 20686042
- RUNX2 (RUNX family transcription factor 2): ExTRI2 (1 up, 1 down); PMID 20691157, 26285013
- SEMA5B (semaphorin 5B): TFactS; PMID 15979417
- SGPL1 (sphingosine-1-phosphate lyase 1): ExTRI2 (1 up, 1 down); PMID 11741889, 11486044
- SH2D1A (SH2 domain containing 1A): ExTRI2; PMID 21520243
- SLC16A7 (solute carrier family 16 member 7): ExTRI2; PMID 35263597
- SMARCA1 (SNF2 related chromatin remodeling ATPase 1): TFactS; PMID 15979417
- SMARCC1 (SWI/SNF related BAF chromatin remodeling complex subunit C1): ExTRI2; PMID 16341126
- SMTN (smoothelin): ExTRI2, TFactS (1 up, 1 down); PMID 15987768, 24904090
- SNAI1 (snail family transcriptional repressor 1): ExTRI2, GOA (1 up, 1 down); PMID 33963183
- SNAI2 (snail family transcriptional repressor 2): ExTRI2; PMID 33963183
- SOX9 (SRY-box transcription factor 9): ExTRI2, NTNU Curated (2 up, 4 down); PMID 22991339, 21898486, 17537790, 33963183, 26558140
- SPHK1 (sphingosine kinase 1): ExTRI2; PMID 21302306
- SPP1 (secreted phosphoprotein 1): ExTRI2, TFactS (1 up, 1 down); PMID 16195230, 26285013
- TAGLN (transgelin): ExTRI2, TFactS; PMID 15634680, 23579095
- TBX3 (T-box transcription factor 3): ExTRI2; PMID 31031137
- TCF7L2 (transcription factor 7 like 2): ExTRI2; PMID 24850908
- THRA (thyroid hormone receptor alpha): ExTRI2; PMID 36217307
- TLX1 (T cell leukemia homeobox 1): TFactS; PMID 15979417
- TNFSF11 (TNF superfamily member 11): ExTRI2, TFactS (1 up, 1 down); PMID 12411305, 35137455
- TP53 (tumor protein p53): ExTRI2, GEREDB (1 up, 3 down); PMID 20446924, 19135161, 22830025
- TSLP (thymic stromal lymphopoietin): ExTRI2; PMID 19557146
- TWIST1 (twist family bHLH transcription factor 1): ExTRI2 (1 up, 1 down); PMID 33963183, 25596548, 31917787
- TWIST2 (twist family bHLH transcription factor 2): ExTRI2; PMID 33963183
- YAP1 (Yes1 associated transcriptional regulator): ExTRI2; PMID 30501048

Targets with no sign in the literature, given a positive sign by the database's default rules (73):
- IL2RA (interleukin 2 receptor subunit alpha): ExTRI2; PMID 23396200
- CRP (C-reactive protein): ExTRI2; PMID 17513780
- TIAM1 (TIAM Rac1 associated GEF 1): ExTRI2; PMID 34339855
- APP (amyloid beta precursor protein): ExTRI2; PMID 15142529
- TADA2A (transcriptional adaptor 2A): ExTRI2; PMID 15994769
- MIR223 (microRNA 223): ExTRI2; PMID 24727676
- KRT12 (keratin 12): ExTRI2; PMID 15994769
- PAF1 (PAF1 component of Paf1/RNA polymerase II complex): ExTRI2; PMID 10429754
- FHL1 (four and a half LIM domains 1): ExTRI2; PMID 9929984
- CD44 (CD44 molecule (IN blood group)): ExTRI2; PMID 36200806
- DCTN6 (dynactin subunit 6): ExTRI2; PMID 25589461, 26202358, 21420948
- UCMA (upper zone of growth plate and cartilage matrix associated): TFactS; PMID 15979417
- KRT20 (keratin 20): ExTRI2; PMID 26165233
- IRF8 (interferon regulatory factor 8): ExTRI2; PMID 29649410, 25825436
- CD40 (CD40 molecule): ExTRI2; PMID 33517445, 30013183
- MCL1 (MCL1 apoptosis regulator, BCL2 family member): ExTRI2; PMID 23872918
- SIRPA (signal regulatory protein alpha): ExTRI2; PMID 30105024
- SOX10 (SRY-box transcription factor 10): TFactS; PMID 18950534
- FGF8 (fibroblast growth factor 8): ExTRI2; PMID 20682331
- CXCL9 (C-X-C motif chemokine ligand 9): ExTRI2; PMID 24068939
- RBPJL (recombination signal binding protein for immunoglobulin kappa J region like): ExTRI2; PMID 9929984, 9111338
- MIR99B (microRNA 99b): ExTRI2; PMID 30862190
- SOD1 (superoxide dismutase 1): ExTRI2; PMID 33896059
- IDH1 (isocitrate dehydrogenase (NADP(+)) 1): ExTRI2; PMID 30254149
- PSG6 (pregnancy specific beta-1-glycoprotein 6): NTNU Curated; PMID 11673260
- PAX7 (paired box 7): ExTRI2; PMID 22493066
- CXCL2 (C-X-C motif chemokine ligand 2): ExTRI2; PMID 36200806
- HMGA1 (high mobility group AT-hook 1): ExTRI2; PMID 23229232
- BIRC5 (baculoviral IAP repeat containing 5): NTNU Curated; PMID 21555376
- PLAU (plasminogen activator, urokinase): ExTRI2, NTNU Curated; PMID 21199807
- PIK3CG (phosphatidylinositol-4,5-bisphosphate 3-kinase catalytic subunit gamma): ExTRI2; PMID 25808869
- CDK4 (cyclin dependent kinase 4): ExTRI2; PMID 26202358
- DLL3 (delta like canonical Notch ligand 3): ExTRI2; PMID 20682331
- FGF2 (fibroblast growth factor 2): ExTRI2; PMID 20817637
- IFNB1 (interferon beta 1): ExTRI2; PMID 10195428
- TYRO3 (TYRO3 protein tyrosine kinase): ExTRI2; PMID 28009085
- NRP1 (neuropilin 1): ExTRI2; PMID 19144989
- SMN1 (survival of motor neuron 1, telomeric): NTNU Curated; PMID 18239137
- ARHGAP42 (Rho GTPase activating protein 42): ExTRI2; PMID 31886719
- DMP1 (dentin matrix acidic phosphoprotein 1): ExTRI2; PMID 26578715
- CCN2 (cellular communication network factor 2): ExTRI2; PMID 24792956
- NTRK3 (neurotrophic receptor tyrosine kinase 3): ExTRI2; PMID 35787922
- NFE2L2 (NFE2 like bZIP transcription factor 2): ExTRI2; PMID 26003520
- MRGPRF (MAS related GPR family member F): ExTRI2; PMID 22253595
- CDCA7 (cell division cycle associated 7): ExTRI2; PMID 25385755
- SOCS3 (suppressor of cytokine signaling 3): ExTRI2; PMID 20501839
- POSTN (periostin): ExTRI2; PMID 30384995
- KISS1 (KiSS-1 metastasis suppressor): ExTRI2; PMID 26318021
- NODAL (nodal growth differentiation factor): ExTRI2; PMID 21159651, 12730124
- NPTX2 (neuronal pentraxin 2): ExTRI2; PMID 34314836
- TNNC1 (troponin C1, slow skeletal and cardiac type): ExTRI2; PMID 34314836
- THY1 (Thy-1 cell surface antigen): ExTRI2; PMID 35172861
- CYP26A1 (cytochrome P450 family 26 subfamily A member 1): GEREDB; PMID 17098223
- SP7 (Sp7 transcription factor): ExTRI2; PMID 32535942
- SLC6A12 (solute carrier family 6 member 12): ExTRI2; PMID 25515406
- RAC1 (Rac family small GTPase 1): ExTRI2; PMID 34339855
- DCX (doublecortin): ExTRI2; PMID 28158408
- CACNA1C (calcium voltage-gated channel subunit alpha1 C): ExTRI2; PMID 37958713
- PLXND1 (plexin D1): ExTRI2; PMID 27749937
- WNT5A (Wnt family member 5A): ExTRI2; PMID 35694720
- ATOH1 (atonal bHLH transcription factor 1): ExTRI2; PMID 21420948
- NOTCH4 (notch receptor 4): ExTRI2; PMID 9693032
- WNT3 (Wnt family member 3): ExTRI2; PMID 23707899
- PAX9 (paired box 9): ExTRI2; PMID 33314197
- SHH (sonic hedgehog signaling molecule): ExTRI2; PMID 22232070
- CXCL10 (C-X-C motif chemokine ligand 10): ExTRI2; PMID 24068939
- PCSK9 (proprotein convertase subtilisin/kexin type 9): ExTRI2; PMID 34867013
- JAM3 (junctional adhesion molecule 3): ExTRI2; PMID 35013102
- SCG2 (secretogranin II): ExTRI2; PMID 34314836
- NTN4 (netrin 4): ExTRI2; PMID 30784178
- BDNF (brain derived neurotrophic factor): ExTRI2; PMID 34314836
- NKX6-1 (NK6 homeobox 1): ExTRI2; PMID 22461559
- TFAM (transcription factor A, mitochondrial): ExTRI2; PMID 35931086
